Pathway: chlorophyll biosynthesis
Organism: Oryza sativa subsp. indica (Rice)

Class: Porphyrin-containing compound metabolism

Member: Magnesium-chelatase subunit ChlD, chloroplastic, gene CHLD, UniProt B8AMB8, EC 6.6.1.1
  protoporphyrin IX + Mg(2+) + ATP + H2O = Mg-protoporphyrin IX + ADP + phosphate + 3 H(+) [RHEA:13961]
  Location: Plastid, chloroplast
Member: Magnesium-chelatase subunit ChlH, chloroplastic, gene CHLH, UniProt B8ANF1, EC 6.6.1.1
  protoporphyrin IX + Mg(2+) + ATP + H2O = Mg-protoporphyrin IX + ADP + phosphate + 3 H(+) [RHEA:13961]
  Location: Plastid, chloroplast stroma. Plastid, chloroplast membrane; Peripheral membrane protein; Stromal side. Plastid, chloroplast membrane; Peripheral membrane protein; Cytoplasmic side
  Function: Involved in chlorophyll biosynthesis. Catalyzes the insertion of magnesium ion into protoporphyrin IX to yield Mg-protoporphyrin IX. The reaction takes place in two steps, with an ATP-dependent activation followed by an ATP-dependent chelation step. May be involved in the plastid-to-nucleus retrograde signaling (By similarity).
Member: Magnesium-chelatase subunit ChlI, chloroplastic, gene CHLI, UniProt A2XIK9, EC 6.6.1.1
  protoporphyrin IX + Mg(2+) + ATP + H2O = Mg-protoporphyrin IX + ADP + phosphate + 3 H(+) [RHEA:13961]
  Regulation: Redox regulation; active in reducing conditions, inactive in oxidizing conditions. Thioredoxins f and m mediate the reversible reductive activation of oxidized CHLI (By similarity).
  Location: Plastid, chloroplast
Member: Divinyl chlorophyllide a 8-vinyl-reductase, chloroplastic, gene DVR, UniProt D5L1S4, EC 1.3.1.75
  protochlorophyllide a + NADP(+) = 3,8-divinyl protochlorophyllide a + NADPH + H(+) [RHEA:48884] PMID:20484022, PMID:23154534
  Location: Plastid, chloroplast
  Function: Catalyzes the conversion of divinyl chlorophyllide to monovinyl chlorophyllide. Reduces the 8-vinyl group of the tetrapyrrole to an ethyl group using NADPH as the reductant. Can use (3,8-divinyl)-chlorophyllide a (DV-Chlidea) > (3,8-divinyl)-chlorophyll a (DV-Chla) > (3,8-divinyl)-protochlorophyllide a (DV-Pchlidea) > (3,8-divinyl)-magnesium-protoporphyrin IX monomethyl ester (DV-MPE) > (3,8-divinyl)-magnesium-protoporphyrin IX (DV-Mg-Proto) as substrates.
